Text mining of the figure suggests these Homo sapiens genes: NLRP3, CCR6, GSDMD, TLR4, CCL20, ICAM1, MADCAM1, CCL2, CARD9

Caption: NLRP3 inflammasome activation and aberrant immune cell trafficking in gut–kidney crosstalk. Two interconnected mechanisms that translate gut-derived inflammatory signals into renal injury: inflammasome-mediated inflammation and aberrant immune cell homing. Gut-derived signals, including microbial disruption, barrier breach, and lipopolysaccharide (LPS), activate the NLRP3 inflammasome via Toll-like receptor 4 (TLR4) signaling. This triggers gasdermin D (GSDMD) cleavage, inducing pyroptosis and release of IL-1β and IL-18. Macrophages polarize toward a pro-inflammatory M1 phenotype, amplifying local inflammation. In the inflamed gut, Th17 cells highly express the homing receptors CCR6 and α4β7 integrin. Under systemic inflammation, the kidneys upregulate the corresponding ligands (CCL20, MAdCAM-1) and adhesion molecules (ICAM 1), leading to the erroneous recruitment of gut-derived lymphocytes. Additional immune cells, including neutrophils, which release reactive oxygen species (ROS), proteases, and neutrophil extracellular traps (NETs)contribute to tissue injury. The infiltrating immune cells perpetuate glomerular and tubulointerstitial inflammation. Dysregulated dendritic cell signaling (e.g., Lyn-deficient or CARD9-dependent pathways) and Kv1.3 potassium channel overexpression in activated T lymphocytes further promote sustained immune activation and pathological infiltration, driving progressive renal injury. Abbreviations: CARD9, caspase recruitment domain-containing protein 9; GSDMD, gasdermin D; ICAM1, intercellular adhesion molecule 1; IL, interleukin; LPS, lipopolysaccharide; MAdCAM-1, mucosal addressing cell adhesion molecule-1; NETs, neutrophil extracellular traps; NLRP3, NLR family pyrin domain-containing 3; ROS, reactive oxygen species; TLR4, toll-like receptor 4
Paper: Inflammatory bowel disease and renal disorders: from clinical associations to shared mechanisms and management strategies. Shi Zheng, et al. Front Immunol. 2026 Apr 29;17(NA). PMC13168085, F4
Pathway figure: NLRP3 inflammasome activation and aberrant immune cell trafficking in gut–kidney crosstalk
